Data on one enzyme class from the literature (BRENDA) (part 1 of 3)
Reaction: acetaldehyde + CoA + NAD+ = acetyl-CoA + NADH + H+
Reaction and mechanism in Escherichia coli: acetaldehyde + CoA + NAD+ = acetyl-CoA + NADH + H+ (bi-uni-uni-uni-ping-pong mechanism) [Shone 1981]
Natural substrates and products in Escherichia coli: acetaldehyde + CoA + NAD+ -> acetyl-CoA + NADH (during glucose fermentation) [Jones 1984]; acetaldehyde + CoA + NAD+ -> acetyl-CoA + NADH [Kessler 1991, Rudolph 1968]; acetaldehyde + CoA + NAD+ <=> acetyl-CoA + NADH (during glucose fermentation) [Shone 1981]; acetaldehyde + CoA + NAD+ <=> acetyl-CoA + NADH [Clark 1980]; acetaldehyde + CoA + NAD+ -> acetyl-CoA + NADH + H+ [Fischer 2013]; acetyl-CoA + NADH + H+ <=> acetaldehyde + CoA + NAD+ [Pony 2020]; the bifunctional enzymes commonly produce ethanol from acetyl-CoA with acetaldehyde as intermediate [Pony 2020]
Substrates and products in Escherichia coli: acetaldehyde + CoA + NAD+ -> acetyl-CoA + NADH [Jones 1984, Shone 1981]; acetaldehyde + CoA + NAD+ <=> acetyl-CoA + NADH [Kessler 1991]; acetyl-CoA + NADH <=> acetaldehyde + CoA + NAD+ [Kessler 1991, Rudolph 1968]; not benzaldehyde [Shone 1981, Rudolph 1968]; not: chloral, formaldehyde, D,L-glyceraldehyde [Rudolph 1968]; n-butyraldehyde + CoA + NAD+ <=> n-butyryl-CoA + NADH [Rudolph 1968]; propanal + CoA + NAD+ -> propionyl-CoA + NADH [Rudolph 1968]; acetaldehyde + CoA + NAD+ + H+ -> acetyl-CoA + NADH [Lei 2008]
Cofactors in Escherichia coli: CoA [Jones 1984, Kessler 1991, Shone 1981, Rudolph 1968, Clark 1980, Pony 2020]; NAD+ [Jones 1984, Kessler 1991, Shone 1981, Rudolph 1968, Clark 1980, Fischer 2013, Pony 2020]; CoA (shares a binding site with NAD+. Rossmann fold can alternately bind CoA or NAD+ cofactors required for enzymatic catalysis) [Lei 2008]; NAD+ (shares a binding site with CoA. Rossmann fold can alternately bind CoA or NAD+ cofactors required for enzymatic catalysis) [Lei 2008]; acetyl-CoA [Pony 2020]; NADH [Pony 2020]
Metals and ions in Escherichia coli: Fe2+ (3fold activation with 0.00003 mM, 5fold activation with 0.03 mM, activation only of NADH oxidation, not NAD+ reduction) [Kessler 1991]
Activators (+) in Escherichia coli: 2-mercaptoethanol (reduces lag phase before attainment of steady state rate in conjunction with NAD+) [Shone 1981]; 3-pyridinecarboxaldehyde adenine dinucleotide (NAD+ analogue, activates by binding strongly to activator site, binds weakly to catalytic site) [Shone 1981]; NAD+ (reduces lag phase before attainment of steady state rate in conjunction with 2-mercaptoethanol) [Shone 1981]; sulfhydryl compound (requirement for reduced form) [Rudolph 1968]; dithiothreitol (does require dithiothreitol for optimum activity) [Clark 1980]
Inhibitors (-) in Escherichia coli: ADP-ribose [Shone 1981]; AMP [Shone 1981]; benzaldehyde [Shone 1981]; Chloroethanol [Rudolph 1968]; Tris (rate of reaction falls off rapidly in Tris) [Clark 1980]; acetaldehyde (competitive inhibition) [Fischer 2013]
Ki in Escherichia coli: 265 mM for acetaldehyde (at 25°C in 50 mM Tris/HCl buffer, pH 8.0) [Fischer 2013]
KM in Escherichia coli: 0.007 mM for acetyl-CoA [Shone 1981]; 0.008 mM for CoA [Shone 1981]; 0.025 mM for NADH [Shone 1981]; 0.08 mM for NAD+ [Shone 1981]; 10 mM for acetaldehyde [Shone 1981]; 0.01 mM for CoA [Rudolph 1968]; 0.013 mM for acetyl-CoA [Rudolph 1968]; 0.05 mM for NAD+ [Rudolph 1968]; 0.1 mM for NADH [Rudolph 1968]; 1.5 mM for acetaldehyde [Rudolph 1968]; 0.09 mM for CoA (at 25°C in 50 mM Tris/HCl buffer, pH 8.0) [Fischer 2013]; 0.25 mM for NAD+ (at 25°C in 50 mM Tris/HCl buffer, pH 8.0) [Fischer 2013]; 38 mM for acetaldehyde (at 25°C in 50 mM Tris/HCl buffer, pH 8.0) [Fischer 2013]
kcat in Escherichia coli: 15.7 s-1 for acetaldehyde (at 25°C in 50 mM Tris/HCl buffer, pH 8.0) [Fischer 2013]
Specific activity in Escherichia coli: 14.1 µmol/min/mg [Shone 1981]; 3.11 µmol/min/mg [Rudolph 1968]
Function in Escherichia coli: evolution (the bifunctional AdhE enzyme is conserved in all bacterial kingdoms but also in more phylogenetically distant microorganisms such as green microalgae) [Pony 2020]; filamentation of the bacterial bifunctional alcohol/aldehyde dehydrogenase AdhE is essential for substrate channeling and enzymatic regulation. Incubation with NAD+ and Fe2+ is sufficient to extend the filaments. The addition of coenzyme A does not impair the conformational change triggered by NAD+ and Fe2+. In the same conditions, NADH and Fe2+ are not able to trigger a conformational change from the compact to the extended form. Comparison of the structure of AdhE in its extended conformation with monofunctional ADH and AlDH enzymes, overview. The substrate/product channels of both the AlDH and ADH domains lead to the two cavities located at the AlDH-ADH interfaces within the AdhE dimer. The loops 2 and 3 seal this cavity by mediating the interactions between the AlDH and ADH domains. This allows a direct channeling between the AlDH and ADH domain active sites [Pony 2020]; physiological function (acetaldehyde-alcohol dehydrogenase (AdhE) enzymes are a key metabolic enzyme in bacterial physiology and pathogenicity. They convert acetyl-CoA to ethanol via an acetaldehyde intermediate during ethanol fermentation in an anaerobic environment. This two-step reaction is associated to NAD+ regeneration, essential for glycolysis. The biological role of AdhE seems to go beyond alcoholic fermentation. This protein could also be directly or indirectly involved in bacterial pathogenicity) [Pony 2020]
Localisation in Escherichia coli: the enzyme occurs in an oligomeric form called spirosomes [Pony 2020]
Subunits in Escherichia coli: polymer (ca. 40 * 96000, pyruvate-formate-lyase-deactivase with alcohol and aldehyde dehydrogenase activity, nucleotide sequence) [Kessler 1991]; monomer (1 * 33344, electrospray ionization mass spectrometry) [Fischer 2013]; oligomer (the enzyme occurs in an oligomeric form called spirosomes. Incubation with NAD+ and Fe2+ is sufficient to extend the filaments. The addition of coenzyme A does not impair the conformational change triggered by NAD+ and Fe2+. In the same conditions, NADH and Fe2+ are not able to trigger a conformational change from the compact to the extended form. CryoEM analysis of the AdhE spirosomes in their compact and extended forms, enzyme filaments and quarternary structure analysis, overview) [Pony 2020]
Molecular weight in Escherichia coli: 120000 Da (one of four isozymes, gel filtration) [Jones 1984]; 370000 Da (one of four isozymes, gel filtration) [Jones 1984]; 520000 Da (one of four isozymes, gel filtration) [Jones 1984]; 900000 Da (one of four isozymes, gel filtration) [Jones 1984]; 96000 Da (ca. 40 * 96000, pyruvate-formate-lyase-deactivase with alcohol and aldehyde dehydrogenase activity, nucleotide sequence) [Kessler 1991]; 33344 Da (1 * 33344, electrospray ionization mass spectrometry) [Fischer 2013]; 35300 Da (gel filtration) [Fischer 2013]
pH optimum in Escherichia coli: 7 [Rudolph 1968]; 8.8 (in cyclohexylaminoethanesulfonic acid or Tris-(hydroxymethyl)-methyl-amino-propanesulfonic acid buffer) [Clark 1980]
pH range in Escherichia coli: 6.2-7.4 (67% of maximal activity at pH 6.2, 79% of maximal activity at pH 7.4) [Rudolph 1968]
Stability in Escherichia coli: labile during purification, stabilization by 2-hydroxyethyldisulfide [Shone 1981]; extremely unstable in absence of 2-mercaptoethanol [Rudolph 1968]
Storage in Escherichia coli: -60°C, 20 mM MOPS-KOH pH 7.6, 0.1 mM EDTA, up to one year [Kessler 1991]; 3°C, ammonium sulfate step of purification, several months [Rudolph 1968]
Crystal structure in Escherichia coli: hanging drop vapor diffusion method, in the absence of cofactor or in the presence of either 5 mM NAD+ or CoA using 22% PEG 4000, 0.1 M HEPES/NaOH pH 7.5, 0.1 M sodium acetate [Fischer 2013]
Cloning in Escherichia coli: gene adhE, pyruvate-formate-lyase-deactivase with alcohol and acetaldehyde dehydrogenase activity [Kessler 1991]; Escherichia coli strain W1485 [Clark 1980]; pT7.5-dmpFG plasmid expressed in Escherichia coli C41(DE3) [Lei 2008]; expressed in Escherichia coli C41 (DE3) cells [Fischer 2013]; gene adhe, recombinant expression of N-terminally His6-tagged AdhE in Escherichia coli strain Bl21 [Pony 2020]
Purification in Escherichia coli: from anaerobically grown cells, rod-shaped [Kessler 1991]; partial [Shone 1981, Rudolph 1968]; on DEAE and NAD+-linked affinity columns, combined with an ammonium sulfate fractionation step [Lei 2008]; Q-Sepharose column chromatography, phenyl Sepharose column chromatography, and Superdex 200 gel filtration [Fischer 2013]; recombinant N-terminally His6-tagged AdhE from Escherichia coli strain BL21 by nickel affinity chromatography and gel filtration [Pony 2020]
Natural substrates and products in Paraburkholderia xenovorans: acetaldehyde + CoA + NAD+ -> acetyl-CoA + NADH + H+ [Baker 2012]
Substrates and products in Paraburkholderia xenovorans: acetaldehyde + CoA + NAD+ <=> acetyl-CoA + NADH + H+ [Baker 2012]; butyraldehyde + CoA + NAD+ <=> butyryl-CoA + NADH + H+ [Baker 2012]; BphJ forms a heterotetrameric complex with the class II aldolase BphI that channels aldehydes produced in the aldol cleavage reaction to the dehydrogenase via a molecular tunnel [Baker 2012]; pentaldehyde + CoA + NAD+ <=> pentyl-CoA + NADH + H+ [Baker 2012]; picolinaldehyde + CoA + NAD+ <=> picolinyl-CoA + NADH + H+ [Baker 2012]; propionaldehyde + CoA + NAD+ <=> propionyl-CoA + NADH + H+ [Baker 2012]
Cofactors in Paraburkholderia xenovorans: NAD+ [Baker 2012]
KM in Paraburkholderia xenovorans: 3.2 mM for picolinaldehyde (mutant enzyme I171A, at 25°C in 100 mM HEPES buffer (pH 8.0)) [Baker 2012]; 4.6 mM for Butyraldehyde (mutant enzyme I195A, at 25°C in 100 mM HEPES buffer (pH 8.0)) [Baker 2012]; 6.9 mM for picolinaldehyde (mutant enzyme I195A, at 25°C in 100 mM HEPES buffer (pH 8.0)) [Baker 2012]; 8.2 mM for pentaldehyde (mutant enzyme I195A, at 25°C in 100 mM HEPES buffer (pH 8.0)) [Baker 2012]; 12 mM for picolinaldehyde (mutant enzyme I171F, at 25°C in 100 mM HEPES buffer (pH 8.0)) [Baker 2012]; 12.6 mM for Butyraldehyde (mutant enzyme I171A, at 25°C in 100 mM HEPES buffer (pH 8.0)) [Baker 2012]; 17 mM for acetaldehyde (mutant enzyme I171A, at 25°C in 100 mM HEPES buffer (pH 8.0)) [Baker 2012]; 18.2 mM for picolinaldehyde (wild type enzyme, at 25°C in 100 mM HEPES buffer (pH 8.0)) [Baker 2012]; 18.7 mM for acetaldehyde (mutant enzyme D208A, at 25°C in 100 mM HEPES buffer (pH 8.0)) [Baker 2012]; 19.3 mM for Butyraldehyde (mutant enzyme I171F, at 25°C in 100 mM HEPES buffer (pH 8.0)) [Baker 2012]; 20.4 mM for propionaldehyde (mutant enzyme I171A, at 25°C in 100 mM HEPES buffer (pH 8.0)) [Baker 2012]; 23.1 mM for propionaldehyde (wild type enzyme, at 25°C in 100 mM HEPES buffer (pH 8.0)) [Baker 2012]; 23.6 mM for acetaldehyde (wild type enzyme, at 25°C in 100 mM HEPES buffer (pH 8.0)) [Baker 2012]; 27.2 mM for propionaldehyde (mutant enzyme I171F, at 25°C in 100 mM HEPES buffer (pH 8.0)) [Baker 2012]; 31.5 mM for propionaldehyde (mutant enzyme I195A, at 25°C in 100 mM HEPES buffer (pH 8.0)) [Baker 2012]; 31.7 mM for Butyraldehyde (wild type enzyme, at 25°C in 100 mM HEPES buffer (pH 8.0)) [Baker 2012]; 34.9 mM for acetaldehyde (mutant enzyme I171F, at 25°C in 100 mM HEPES buffer (pH 8.0)) [Baker 2012]; 45.6 mM for acetaldehyde (mutant enzyme I195F, at 25°C in 100 mM HEPES buffer (pH 8.0)) [Baker 2012]; 79.5 mM for propionaldehyde (mutant enzyme I195F, at 25°C in 100 mM HEPES buffer (pH 8.0)) [Baker 2012]; 133 mM for acetaldehyde (mutant enzyme I195A, at 25°C in 100 mM HEPES buffer (pH 8.0)) [Baker 2012]
kcat in Paraburkholderia xenovorans: 1.9 s-1 for picolinaldehyde (mutant enzyme I171A, at 25°C in 100 mM HEPES buffer (pH 8.0)) [Baker 2012]; 2.4 s-1 for picolinaldehyde (mutant enzyme I171F, at 25°C in 100 mM HEPES buffer (pH 8.0)) [Baker 2012]; 2.8 s-1 for picolinaldehyde (wild type enzyme, at 25°C in 100 mM HEPES buffer (pH 8.0)) [Baker 2012]; 3.2 s-1 for picolinaldehyde (mutant enzyme I195A, at 25°C in 100 mM HEPES buffer (pH 8.0)) [Baker 2012]; 3.4 s-1 for propionaldehyde (mutant enzyme I195W, at 25°C in 100 mM HEPES buffer (pH 8.0)) [Baker 2012]; 6 s-1 for propionaldehyde (mutant enzyme I171F, at 25°C in 100 mM HEPES buffer (pH 8.0)) [Baker 2012]; 6.9 s-1 for acetaldehyde (mutant enzyme I195W, at 25°C in 100 mM HEPES buffer (pH 8.0)) [Baker 2012]; 7.1 s-1 for Butyraldehyde (mutant enzyme I171F, at 25°C in 100 mM HEPES buffer (pH 8.0)) [Baker 2012]; 7.6 s-1 for acetaldehyde (mutant enzyme D208A, at 25°C in 100 mM HEPES buffer (pH 8.0)) [Baker 2012]; 7.6 s-1 for propionaldehyde (mutant enzyme I195F, at 25°C in 100 mM HEPES buffer (pH 8.0)) [Baker 2012]; 7.8 s-1 for acetaldehyde (mutant enzyme I171F, at 25°C in 100 mM HEPES buffer (pH 8.0)) [Baker 2012]; 9.5 s-1 for Butyraldehyde (wild type enzyme, at 25°C in 100 mM HEPES buffer (pH 8.0)) [Baker 2012]; 12.1 s-1 for propionaldehyde (mutant enzyme I195A, at 25°C in 100 mM HEPES buffer (pH 8.0)) [Baker 2012]; 12.6 s-1 for Butyraldehyde (mutant enzyme I195A, at 25°C in 100 mM HEPES buffer (pH 8.0)) [Baker 2012]; 13 s-1 for pentaldehyde (mutant enzyme I195A, at 25°C in 100 mM HEPES buffer (pH 8.0)) [Baker 2012]; 15.4 s-1 for acetaldehyde (mutant enzyme I195F, at 25°C in 100 mM HEPES buffer (pH 8.0)) [Baker 2012]; 16.3 s-1 for propionaldehyde (wild type enzyme, at 25°C in 100 mM HEPES buffer (pH 8.0)) [Baker 2012]; 16.7 s-1 for Butyraldehyde (mutant enzyme I171A, at 25°C in 100 mM HEPES buffer (pH 8.0)) [Baker 2012]; 17.2 s-1 for acetaldehyde (wild type enzyme, at 25°C in 100 mM HEPES buffer (pH 8.0)) [Baker 2012]; 19.7 s-1 for acetaldehyde (mutant enzyme I195A, at 25°C in 100 mM HEPES buffer (pH 8.0)) [Baker 2012]; 24.9 s-1 for propionaldehyde (mutant enzyme I171A, at 25°C in 100 mM HEPES buffer (pH 8.0)) [Baker 2012]; 37.9 s-1 for acetaldehyde (mutant enzyme I171A, at 25°C in 100 mM HEPES buffer (pH 8.0)) [Baker 2012]
kcat/KM in Paraburkholderia xenovorans: 0.00011 mM-1 s-1 for picolinaldehyde (mutant enzyme I195W, at 25°C in 100 mM HEPES buffer (pH 8.0)) [Baker 2012]; 0.00076 mM-1 s-1 for picolinaldehyde (mutant enzyme I195F, at 25°C in 100 mM HEPES buffer (pH 8.0)) [Baker 2012]; 0.0265 mM-1 s-1 for pentaldehyde (mutant enzyme I195W, at 25°C in 100 mM HEPES buffer (pH 8.0)) [Baker 2012]; 0.0346 mM-1 s-1 for pentaldehyde (mutant enzyme I195F, at 25°C in 100 mM HEPES buffer (pH 8.0)) [Baker 2012]; 0.0387 mM-1 s-1 for picolinaldehyde (mutant enzyme I171F, at 25°C in 100 mM HEPES buffer (pH 8.0)) [Baker 2012]; 0.0425 mM-1 s-1 for propionaldehyde (mutant enzyme I195W, at 25°C in 100 mM HEPES buffer (pH 8.0)) [Baker 2012]; 0.0433 mM-1 s-1 for Butyraldehyde (mutant enzyme I195F, at 25°C in 100 mM HEPES buffer (pH 8.0)) [Baker 2012]; 0.0458 mM-1 s-1 for Butyraldehyde (mutant enzyme I195W, at 25°C in 100 mM HEPES buffer (pH 8.0)) [Baker 2012]; 0.0728 mM-1 s-1 for pentaldehyde (mutant enzyme I171A, at 25°C in 100 mM HEPES buffer (pH 8.0)) [Baker 2012]; 0.076 mM-1 s-1 for pentaldehyde (wild type enzyme, at 25°C in 100 mM HEPES buffer (pH 8.0)) [Baker 2012]; 0.147 mM-1 s-1 for acetaldehyde (mutant enzyme I195A, at 25°C in 100 mM HEPES buffer (pH 8.0)) [Baker 2012]; 0.152 mM-1 s-1 for acetaldehyde (mutant enzyme I195W, at 25°C in 100 mM HEPES buffer (pH 8.0)) [Baker 2012]; 0.154 mM-1 s-1 for picolinaldehyde (wild type enzyme, at 25°C in 100 mM HEPES buffer (pH 8.0)) [Baker 2012]; 0.167 mM-1 s-1 for propionaldehyde (mutant enzyme I195F, at 25°C in 100 mM HEPES buffer (pH 8.0)) [Baker 2012]; 0.221 mM-1 s-1 for propionaldehyde (mutant enzyme I171F, at 25°C in 100 mM HEPES buffer (pH 8.0)) [Baker 2012]; 0.223 mM-1 s-1 for acetaldehyde (mutant enzyme I171F, at 25°C in 100 mM HEPES buffer (pH 8.0)) [Baker 2012]; 0.3 mM-1 s-1 for Butyraldehyde (wild type enzyme, at 25°C in 100 mM HEPES buffer (pH 8.0)) [Baker 2012]; 0.37 mM-1 s-1 for Butyraldehyde (mutant enzyme I171F, at 25°C in 100 mM HEPES buffer (pH 8.0)) [Baker 2012]; 0.384 mM-1 s-1 for propionaldehyde (mutant enzyme I195A, at 25°C in 100 mM HEPES buffer (pH 8.0)) [Baker 2012]; 0.457 mM-1 s-1 for acetaldehyde (mutant enzyme I195F, at 25°C in 100 mM HEPES buffer (pH 8.0)) [Baker 2012]; 0.46 mM-1 s-1 for acetaldehyde (mutant enzyme D208A, at 25°C in 100 mM HEPES buffer (pH 8.0)) [Baker 2012]; 0.468 mM-1 s-1 for picolinaldehyde (mutant enzyme I195A, at 25°C in 100 mM HEPES buffer (pH 8.0)) [Baker 2012]; 0.597 mM-1 s-1 for picolinaldehyde (mutant enzyme I171A, at 25°C in 100 mM HEPES buffer (pH 8.0)) [Baker 2012]
kcat/KM in Paraburkholderia xenovorans: 0.7 mM-1 s-1 for propionaldehyde (wild type enzyme, at 25°C in 100 mM HEPES buffer (pH 8.0)) [Baker 2012]; 0.73 mM-1 s-1 for acetaldehyde (wild type enzyme, at 25°C in 100 mM HEPES buffer (pH 8.0)) [Baker 2012]; 1.219 mM-1 s-1 for propionaldehyde (mutant enzyme I171A, at 25°C in 100 mM HEPES buffer (pH 8.0)) [Baker 2012]; 1.323 mM-1 s-1 for Butyraldehyde (mutant enzyme I171A, at 25°C in 100 mM HEPES buffer (pH 8.0)) [Baker 2012]; 1.584 mM-1 s-1 for pentaldehyde (mutant enzyme I195A, at 25°C in 100 mM HEPES buffer (pH 8.0)) [Baker 2012]; 2.224 mM-1 s-1 for acetaldehyde (mutant enzyme I171A, at 25°C in 100 mM HEPES buffer (pH 8.0)) [Baker 2012]; 2.763 mM-1 s-1 for Butyraldehyde (mutant enzyme I195A, at 25°C in 100 mM HEPES buffer (pH 8.0)) [Baker 2012]
Variants in Paraburkholderia xenovorans: C131A (inactive) [Baker 2012]; C131S (inactive) [Baker 2012]; D208A (the mutant shows reduced catalytic efficiency compared to the wild type enzyme) [Baker 2012]; I171A (level of activation of BphI by the mutant enzyme are reduced by more than 3fold in the presence of NADH and more than 4.5fold when the enzyme is undergoing turnover. The mutation results in a 35% reduction in acetaldehyde channeling efficiency) [Baker 2012]; I171F (the mutant shows strongly reduced catalytic efficiency compared to the wild type enzyme) [Baker 2012]; I195A (the variant has a 20fold higher catalytic efficiency for butyraldehyde and pentaldehyde compared to the catalytic efficiency of the wild type toward its natural substrate acetaldehyde. The mutation results in a 35% reduction in acetaldehyde channeling efficiency) [Baker 2012]; I195F (the mutant shows severely reduced catalytic efficiency compared to the wild type enzyme) [Baker 2012]; I195W (the mutant shows strongly reduced catalytic efficiency compared to the wild type enzyme) [Baker 2012]; N170A (the mutation does not substantially alter aldehyde channeling efficiencies. The level of activation of BphI by the mutant enzyme are reduced by more than 3fold in the presence of NADH and more than 4.5fold when the enzyme is undergoing turnover) [Baker 2012]; N170D (level of activation of BphI by the mutant enzyme are reduced by more than 3fold in the presence of NADH and more than 4.5fold when the enzyme is undergoing turnover) [Baker 2012]
Purification in Paraburkholderia xenovorans: Ni-NTA column chromatography [Baker 2012]
Reaction and mechanism in Clostridium kluyveri: acetaldehyde + CoA + NAD+ = acetyl-CoA + NADH + H+ (bi-uni-uni-uni-ping-pong mechanism) [Smith 1980]
Natural substrates and products in Clostridium kluyveri: acetaldehyde + CoA + NAD+ -> acetyl-CoA + NADH [Hillmer 1974, Burton 1953]; acetaldehyde + CoA + NAD+ -> acetyl-CoA + NADH (during ethanol fermentation) [Hillmer 1972]; acetaldehyde + CoA + NAD+ <=> acetyl-CoA + NADH (during ethanol fermentation) [Smith 1980]
Substrates and products in Clostridium kluyveri: caprylaldehyde + CoA + NAD+ -> caprylyl-CoA + NADH [Hillmer 1974]; heptylaldehyde + CoA + NAD+ -> heptanoyl-CoA + NADH [Hillmer 1974]; hexylaldehyde + CoA + NAD+ -> hexanoyl-CoA + NADH [Hillmer 1974]; n-butyraldehyde + CoA + NAD+ <=> n-butyryl-CoA + NADH [Hillmer 1974, Burton 1953]; propanal + CoA + NAD+ -> propionyl-CoA + NADH [Hillmer 1974, Burton 1953]; valeraldehyde + CoA + NAD+ -> valeryl-CoA + NADH [Hillmer 1974]; acetaldehyde + CoA + NAD+ <=> acetyl-CoA + NADH [Burton 1953]; glycolaldehyde + CoA + NAD+ -> hydroxyacetyl-CoA + NADH [Burton 1953]; not: formaldehyde, chloral, benzaldehyde [Burton 1953]; acetaldehyde + CoA + NAD+ -> acetyl-CoA + NADH [Hillmer 1972]; acetaldehyde + 2-mercaptoethanol + NAD+ <=> S-acetyl-2-mercaptoethanol + NADH + H+ (14% activity compared to CoA) [Smith 1980]; acetaldehyde + CoA + NAD+ <=> acetyl-CoA + NADH (0.1 mM CoA can be replaced by 25 mM pantetheine, 46% of CoA activity, 25 mM 2-mercaptoethanol, 14% of CoA activity, 25 mM dithioerythritol, 10% of CoA activity, 25 mM glutathione, 8.6% of CoA activity, 25 mM cysteamine, 4.6% of CoA activity) [Smith 1980]; acetaldehyde + pantetheine + NAD+ <=> S-acetyl-pantetheine + NADH + H+ (46% activity compared to CoA) [Smith 1980]
Cofactors in Clostridium kluyveri: CoA [Hillmer 1974, Burton 1953, Hillmer 1972, Smith 1980]; NAD+ [Hillmer 1974, Burton 1953, Hillmer 1972, Smith 1980]; enzyme is able to acetylate other thiols than CoA, e.g. pantetheine, 2-mercaptoethanol, dithioerythritol, glutathione, cysteamine [Smith 1980]
Inhibitors (-) in Clostridium kluyveri: acetyl-CoA (competitive inhibitor with respect to NAD+; competitive to NAD+) [Smith 1980]; NADH (competitive inhibitor with respect to CoA; competitive to CoA) [Smith 1980]
KM in Clostridium kluyveri: 0.033 mM for CoA [Hillmer 1974]; 0.4 mM for NAD+ [Hillmer 1974]; 0.45 mM for acetaldehyde [Hillmer 1974]; 1.5 mM for acetaldehyde [Burton 1953]; 4.5 mM for propanal [Burton 1953]; 11 mM for Butanal [Burton 1953]; 20 mM for glycolaldehyde [Burton 1953]; 0.035 mM for CoA [Smith 1980]; 0.3 mM for NAD+ [Smith 1980]; 0.39 mM for acetaldehyde [Smith 1980]; 11 mM for pantetheine [Smith 1980]; 22 mM for 2-mercaptoethanol [Smith 1980]
Specific activity in Clostridium kluyveri: 48.6 µmol/min/mg [Smith 1980]
Localisation in Clostridium kluyveri: particle-bound [Hillmer 1974, Hillmer 1972]; cytosol (soluble fraction) [Smith 1980]
Molecular weight in Clostridium kluyveri: 290000 Da (gel filtration and sedimentation coefficient) [Smith 1980]
pH optimum in Clostridium kluyveri: 9 (NAD+ reduction) [Hillmer 1974]; 6.8 (NADH oxidation) [Smith 1980]; 6.8 (NADH oxidation, with potassium phosphate buffer) [Smith 1980]; 9.1 (NAD+ reduction) [Smith 1980]
pH range in Clostridium kluyveri: 8.5-10 (70% of maximal activity at pH 8.5, 80% of maximal activity at pH 10) [Hillmer 1974]; 5-8 (less than 50% of maximal activity above and below) [Smith 1980]
pH stability in Clostridium kluyveri: 5-8 (enzyme activity falls to 50% at pH 5 and pH 8) [Smith 1980]
Stability in Clostridium kluyveri: dithioerythritol stabilizes [Smith 1980]; no stabilization by detergents, acetone, ethanol, NAD+, glycerol, CoA, anaerobic conditions [Smith 1980]
Storage in Clostridium kluyveri: -70°C, 10 mM Tris-HCl buffer, pH 8, 3 mM dithioerythritol, 2 weeks, 15% loss of activity [Smith 1980]; -70°C, 3 mM dithioerythritol, 85% of enzymatic activity remains after 2 weeks [Smith 1980]
Purification in Clostridium kluyveri: partial [Burton 1953, Smith 1980]
Natural substrates and products in Citrobacter sp. S-77: acetaldehyde + CoA + NAD+ -> acetyl-CoA + NADH + H+ [Tsuji 2016b]
Substrates and products in Citrobacter sp. S-77: acetaldehyde + CoA + NAD+ <=> acetyl-CoA + NADH + H+ (best substrates) [Tsuji 2016b]; acetaldehyde + CoA + NADP+ <=> acetyl-CoA + NADPH + H+ (low activity with NADP+ compared to NAD+) [Tsuji 2016b]; butyraldehyde + CoA + NAD+ <=> butyryl-CoA + NADH + H+ (21.0% activity compared to acetaldehyde) [Tsuji 2016b]; the enzyme has the ability to oxidize straight-chain aldehydes. The ADHES77 shows relatively high specific activity for acetaldehyde, as compared to activities for propionaldehyde, butyraldehyde, and valeraldehyde. The ADHES77 can use various types of aldehydes as substrates, in which the ADHES77 has a preference for C2 acetaldehyde when compared to C3-C5 aldehydes. No activity with formaldehyde and benzaldehyde as substrates [Tsuji 2016b]; propionaldehyde + CoA + NAD+ <=> propionyl-CoA + NADH + H+ (51.8% activity compared to acetaldehyde) [Tsuji 2016b]; valerylaldehyde + CoA + NAD+ <=> valeryl-CoA + NADH + H+ (5.6% activity compared to acetaldehyde) [Tsuji 2016b]
Cofactors in Citrobacter sp. S-77: the purified ADHES77 preferred to use NAD+ as an electron acceptor as compared to NADP+. In the specific activities of acetaldehyde dehydrogenase, the catalytic efficiencies for NAD+ i about 15.7 greater than for NADP+. Similarly, in the catalytic reductions of acetyl-CoA, the ADHES77 preferentially utilizes NADH as an electron donor, exhibiting approximately 5.6fold higher activity than for NADPH. The results suggest that the ADHES77 prefers to use NAD(H) as redox partners as compared to NADP(H) [Tsuji 2016b]; NAD+ (preferred cofactor) [Tsuji 2016b]; NADH (preferred cofactor) [Tsuji 2016b]; NADP+ [Tsuji 2016b]; NADPH [Tsuji 2016b]
KM in Citrobacter sp. S-77: Michaelis-Menten kinetics [Tsuji 2016b]; 0.013 mM for acetyl-CoA (pH 7.0, 30°C) [Tsuji 2016b]; 10.5 mM for acetaldehyde (pH 7.0, 30°C) [Tsuji 2016b]
kcat in Citrobacter sp. S-77: 0.013 s-1 for acetyl-CoA (pH 7.0, 30°C) [Tsuji 2016b]; 13 s-1 for acetaldehyde (pH 7.0, 30°C) [Tsuji 2016b]
kcat/KM in Citrobacter sp. S-77: 0.808 mM-1 s-1 for acetaldehyde (pH 7.0, 30°C) [Tsuji 2016b]; 192.31 mM-1 s-1 for acetyl-CoA (pH 7.0, 30°C) [Tsuji 2016b]
Specific activity in Citrobacter sp. S-77: 7.36 µmol/min/mg (purified native enzyme, acetaldehyde oxidation with NAD+, pH 7.0, 30°C) [Tsuji 2016b]
Function in Citrobacter sp. S-77: the enzyme's two functional domains are fused into a single polypeptide by a linker amino acid region [Tsuji 2016b]; physiological function (acetaldehyde-alcohol dehydrogenase (ADHE) is a bifunctional enzyme consisting of two domains of an N-terminal acetaldehyde dehydrogenase (ALDH) and a C-terminal alcohol dehydrogenase (ADH). The N-terminal domain is responsible for the conversion of acetyl-CoA to acetaldehyde and the C-terminal domain is subsequently responsible for the conversion of acetaldehyde to ethanol. The enzyme is important in the cellular alcohol metabolism. The coenzyme A-acylating ADHE from Citrobacter sp. S-77 may play a pivotal role in modulating intracellular acetaldehyde concentration) [Tsuji 2016b]
Localisation in Citrobacter sp. S-77: plasma membrane [Tsuji 2016b]
Subunits in Citrobacter sp. S-77: homotetramer (4 * 96300, SDS-PAGE) [Tsuji 2016b]
Molecular weight in Citrobacter sp. S-77: 400000 Da (gel filtration) [Tsuji 2016b]
pH optimum in Citrobacter sp. S-77: 6.5 [Tsuji 2016b]
pH range in Citrobacter sp. S-77: 5.5-8 (narrow activity range, inactivation at pH 5.5, profile overview) [Tsuji 2016b]
Temperature optimum in Citrobacter sp. S-77: 40 °C [Tsuji 2016b]
Temperature range in Citrobacter sp. S-77: 20-60 °C (activity range, profile overview) [Tsuji 2016b]
Thermal stability in Citrobacter sp. S-77: 30-35 °C (purified native enzyme, 30 min, completely stable) [Tsuji 2016b]; 40 °C (purified native enzyme, 30 min, loss of 20% activity) [Tsuji 2016b]; 45 °C (purified native enzyme, 30 min, loss of 60% activity and partial thermal degradation) [Tsuji 2016b]; 50 °C (purified native enzyme, 30 min, complete inactivation and thermal degradation) [Tsuji 2016b]
Cloning in Citrobacter sp. S-77: gene adhE, sequence comparisons [Tsuji 2016b]
Purification in Citrobacter sp. S-77: native enzyme from plasma membrane by ultracentrifugation, hydroxyapatite and hydrophobic interaction chromatography, followed by ultrafiltration and gel filtration. The enzyme cannot be solubilized from membrane with detergents, either 1% Triton X-100 or 1% sulfobetaine 3-12 [Tsuji 2016b]

Enzyme: EC 1.2.1.10: acetaldehyde dehydrogenase (acetylating).
Class: Oxidoreductases > Acting on the aldehyde or oxo group of donors > With NAD+ or NADP+ as acceptor
Synonyms: 4-hydroxy-2-ketovalerate aldolase/acylating acetaldehyde dehydrogenase, ACDH, acetaldehyde dehydrogenase, Acetaldehyde dehydrogenase [acetylating], acetaldehyde-alcohol dehydrogenase, acetyl-CoA reductase, acylating acetaldehyde dehydrogenase, AdhE, ADHES77, aldehyde dehydrogenase, aldehyde dehydrogenase (acylating), aldehyde/alcohol dehydrogenase, ALDH, BAD, bi-functional alcohol/aldehyde dehydrogenase, bifunctional acetaldehyde-alcohol dehydrogenase, BphJ, CoA-acylating aldehyde dehydrogenase, CoA-dependent aldehyde dehydrogenase, coenzyme A linked aldehyde dehydrogenase, coenzyme A-acylating aldehyde dehydrogenase, DmpF, DmpFG, MhpF, More, NAD+/CoA-dependent aldehyde dehydrogenase, nonphosphorylating acylating aldehyde dehydrogenase, PduP, Teth514_0627, Teth514_1942, Tsac_0416, TTHB247
KEGG pathways: Benzoate degradation; Biosynthesis of secondary metabolites; Butanoate metabolism; Glycolysis / Gluconeogenesis; Microbial metabolism in diverse environments; Phenylalanine metabolism; Propanoate metabolism; Pyruvate metabolism
MetaCyc pathways: (S)-propane-1,2-diol degradation; 2-aminoethylphosphonate degradation I; 2-deoxy-D-ribose degradation I; 2-deoxy-alpha-D-ribose 1-phosphate degradation; 2-hydroxypenta-2,4-dienoate degradation; L-threonine degradation IV; acetylene degradation (anaerobic); androstenedione degradation I (aerobic); ethanol degradation I; ethanol degradation II; ethanol degradation III; ethanol degradation IV; ethanolamine utilization; heterolactic fermentation; hypotaurine degradation; mixed acid fermentation; pyruvate fermentation to butanol I; pyruvate fermentation to butanol II (engineered); pyruvate fermentation to ethanol I; pyruvate fermentation to ethanol III; pyruvate fermentation to hexanol (engineered); sulfoacetaldehyde degradation IV; superpathway of fermentation (Chlamydomonas reinhardtii); triethylamine degradation
BRENDA pathways: 3-phenylpropionate degradation; aerobic toluene degradation; androgen and estrogen metabolism; ethanol fermentation; propanol degradation; threonine metabolism
Protein in Escherichia coli: NCIB 8114 [Jones 1984]; grown anaerobically [Kessler 1991]; studied in [Shone 1981, Rudolph 1968, Lei 2008, Fischer 2013]; strain K-12 strain DC272 [Clark 1980]; adhE (P0A9Q7) [Pony 2020]
Names used in Escherichia coli: DmpF [Lei 2008]; NAD+/CoA-dependent aldehyde dehydrogenase [Lei 2008]; acylating acetaldehyde dehydrogenase [Fischer 2013]; MhpF [Fischer 2013]; acetaldehyde-alcohol dehydrogenase [Pony 2020]; AdhE [Pony 2020]; bi-functional alcohol/aldehyde dehydrogenase [Pony 2020]; see also EC 1.1.1.1 [Pony 2020]
Protein in Paraburkholderia xenovorans: bphJ (Q79AF6) [Baker 2012]
Names used in Paraburkholderia xenovorans: ACDH [Baker 2012]; BphJ [Baker 2012]; nonphosphorylating acylating aldehyde dehydrogenase [Baker 2012]
Protein in Clostridium kluyveri: studied in [Hillmer 1974, Burton 1953, Hillmer 1972, Smith 1980]
Protein in Citrobacter sp. S-77: studied in [Tsuji 2016b]
Names used in Citrobacter sp. S-77: acetaldehyde-alcohol dehydrogenase [Tsuji 2016b]; AdhE [Tsuji 2016b]; ADHES77 [Tsuji 2016b]; bifunctional acetaldehyde-alcohol dehydrogenase [Tsuji 2016b]

References:
[Hillmer 1974] Hillmer, P.; Gottschalk, G. Solubilization and partial characterization of particulate dehydrogenases from Clostridium kluyveri (1974), Biochim. Biophys. Acta, 334, 12-23.
[Jones 1984] Jones, P.W.; Turner, J.M. Interrelationships between the enzymes of ethanolamine metabolism in Escherichia coli (1984), J. Gen. Microbiol., 130, 299-308.
[Kessler 1991] Kessler, D.; Leibrecht, I.; Knappe, J. Pyruvate-formate-lyase-deactivase and acetyl-CoA reductase activities of Escherichia coli reside on a polymeric protein particle encoded by adhE (1991), FEBS Lett., 281, 59-63.
[Shone 1981] Shone, C.C.; Fromm, H.J. Steady-state and pre-steady-state kinetics of coenzyme A linked aldehyde dehydrogenase from Escherichia coli (1981), Biochemistry, 20, 7494-7501.
[Burton 1953] Burton, R.M.; Stadtman, E.R. The oxidation of acetaldehyde to acetyl coenzyme A (1953), J. Biol. Chem., 202, 873-890.
[Hillmer 1972] Hillmer, P.; Gottschalk, G. Particulate nature of enzymes involved in the fermentation of ethanol and acetate by Clostridium kluyveri (1972), FEBS Lett., 21, 351-354.
[Rudolph 1968] Rudolph, F.B.; Purich, D.L.; Fromm, H.J. Coenzyme A-linked aldehyde dehydrogenase from Escherichia coli. I. Partial purification, properties, and kinetic studies of the enzyme (1968), J. Biol. Chem., 243, 5539-5545.
[Clark 1980] Clark, D.P.; Cronan, J.E., Jr. Acetaldehyde coenzyme A dehydrogenase of Escherichia coli (1980), J. Bacteriol., 144, 179-184.
[Smith 1980] Smith, L.T.; Kaplan, N.O. Purification, properties, and kinetic mechanism of coenzyme A-linked aldehyde dehydrogenase from Clostridium kluyveri (1980), Arch. Biochem. Biophys., 203, 663-675.
[Lei 2008] Lei, Y.; Pawelek, P.D.; Powlowski, J. A shared binding site for NAD+ and coenzyme A in an acetaldehyde dehydrogenase involved in bacterial degradation of aromatic compounds (2008), Biochemistry, 47, 6870-6882.
[Baker 2012] Baker, P.; Carere, J.; Seah, S.Y. Substrate specificity, substrate channeling, and allostery in BphJ: an acylating aldehyde dehydrogenase associated with the pyruvate aldolase BphI (2012), Biochemistry, 51, 4558-4567.
[Fischer 2013] Fischer, B.; Boutserin, S.; Mazon, H.; Collin, S.; Branlant, G.; Gruez, A.; Talfournier, F. Catalytic properties of a bacterial acylating acetaldehyde dehydrogenase: evidence for several active oligomeric states and coenzyme A activation upon binding (2013), Chem. Biol. Interact., 202, 70-77.
[Tsuji 2016b] Tsuji, K.; Yoon, K.S.; Ogo, S. Biochemical characterization of a bifunctional acetaldehyde-alcohol dehydrogenase purified from a facultative anaerobic bacterium Citrobacter sp. S-77 (2016), J. Biosci. Bioeng., 121, 253-258 .
[Pony 2020] Pony, P.; Rapisarda, C.; Terradot, L.; Marza, E.; Fronzes, R. Filamentation of the bacterial bi-functional alcohol/aldehyde dehydrogenase AdhE is essential for substrate channeling and enzymatic regulation (2020), Nat. Commun., 11, 1426 .